Reaction: CO2 + delta-guanidovaleramide + H2O = L-homoarginine + O2
Mass and charge balanced.
Compounds:
- CO2 (MNXM13; chebi:16526), CO2, charge 0, SMILES O=C=O
- delta-guanidovaleramide (MNXM89539; metacycM:CPD-6945), C6H15N4O, charge 1, SMILES NC(=[NH2+])NCCCCC(N)=O
- H2O (WATER; mnx:WATER), H2O, charge 0, SMILES [H]O[H]
- L-homoarginine (MNXM56604; chebi:143006), C7H17N4O2, charge 1, SMILES NC(=[NH2+])NCCCC[C@H]([NH3+])C(=O)[O-]
- O2 (MNXM735438; chebi:15379), O2, charge 0, SMILES O=O

The same reaction in each source database:
- MetaCyc: L-homoarginine + dioxygen => delta-guanidovaleramide + CO2 + H2O

Names: arginine 2-monooxygenase
EC numbers: 1.13.12.1 (arginine 2-monooxygenase)
Source identifiers: MetaCyc RXN-21801
MetaNetX MNXR193426
